Periplasmic AppA protein (appA, b0980, UniProt P07102); also called Phosphoanhydride phosphohydrolase, pH 2.5 acid phosphatase, AP, 4-phytase

Organism: Escherichia coli K-12 MG1655
EC: 3.1.3.-, 3.6.1.-
Location: Periplasm
General function: Involved in acid phosphatase activity
Specific function: A phosphate monoester + H(2)O = an alcohol + phosphate

Pathways
1,4-Dichlorobenzene degradation (ec00627); Inositol phosphate metabolism (ec00562); Microbial metabolism in diverse environments (ec01120)

Metabolites
1-Myo-inositol 1,2,3,4,5-pentakisphosphate; 4-Nitrophenol; 4-nitrophenylphosphate; Flavin Mononucleotide; Guanosine diphosphate; Guanosine triphosphate; Hydrogen ion; Inorganic phosphate; Inositol; Inositol 1,2,3,5,6-pentakisphosphate; L-Tyrosine; Myo-inositol hexakisphosphate; Phosphate; Phosphotyrosine; Riboflavin; Water

Gene Ontology
Function: acid phosphatase activity; catalytic activity; hydrolase activity; hydrolase activity, acting on ester bonds; phosphatase activity; phosphoric ester hydrolase activity

References
PMID 9278503, PMID 1658595, PMID 2168385, PMID 10696472, PMID 8387749, PMID 16738553, PMID 10655611, PMID 8905232, PMID 1429631, PMID 3038201